Candidate Homo sapiens genes, from OCR of the figure and alias matching: MTOR, STAT3, HOXB3, SRC, PLK1, MMP2, FTH1, ATF4

Caption: Flavones including Apigenin, Luteolin, Baicalein, Chrysin, Scutellarin, Tangeretin, Nobiletin and Orientin act on BLCA through various mechanisms such as apoptosis, cell cycle arrest and ROS activation. Apigenin is found to inhibit GSH production and promote ferroptosis. Additionally, Apigenin can inhibit UPAR, AP-1, or PI3K/AKT and NF-κB pathways to promote apoptosis, cell cycle arrest and ROS activation. Luteolin can inhibit mTOR and promote P21 expression to promote apoptosis and cell cycle arrest of BLCA cells. Tangeretin causes mitochondrial dysfunction and promotes the expression of apoptosis genes such as cytochrome C and cleaved caspase-3/9. Chrysin inhibits oncogenes such as SRC PLK1 HOXB3 and STAT3 expression. Baicalein can promote cell cycle arrest by regulating genes such as Cyclin B 1and D1. It also promotes the expression of cleaved caspase-3/9 and the occurrence of ferroptosis. Scutellarin can inhibit tumor EMT progression by inhibiting PI3K/AKT and MAPK pathways. Nobiletin has also been found to inhibit the activation of ER stress and apoptosis by inhibiting PI3K/AKT pathway. Orientin can promote apoptosis of BLCA cells by inhibiting Hedgehog and NF-KB pathways. The 2D structures of the compounds were obtained from the Pubchem database. Apigenin: PubChemIdentifier: CID 5280443 URL (https://pubchem.ncbi.nlm.nih.gov/compound/5280443#section=2D-Structure). Luteolin: PubChemIdentifier: CID 5280445 URL (https://pubchem.ncbi.nlm.nih.gov/compound/5280445#section=2D-Structure). Baicalein: PubChemIdentifier: CID 5281605 URL (https://pubchem.ncbi.nlm.nih.gov/compound/5281605#section=2D-Structure). Chrysin: PubChemIdentifier: CID 5281607 URL (https://pubchem.ncbi.nlm.nih.gov/compound/5281607#section=2D-Structure). Scutellarin: PubChemIdentifier: CID 185617 URL (https://pubchem.ncbi.nlm.nih.gov/compound/185617#section=2D-Structure). Tangeretin: PubChemIdentifier: CID 68077 URL (https://pubchem.ncbi.nlm.nih.gov/compound/68077#section=2D-Structure). Nobiletin: PubChemIdentifier: CID 72344 URL (https://pubchem.ncbi.nlm.nih.gov/compound/72344#section=2D-Structure). Orientin: PubChemIdentifier: CID 5281675 URL (https://pubchem.ncbi.nlm.nih.gov/compound/5281675#section=2D-Structure). BLCA, bladder cancer; ROS, reactive oxygen species; GSH, glutathione; EMT, epithelial-mesenchymal transition.
Paper: Properties of flavonoids in the treatment of bladder cancer (Review). Yue Lv, et al. Exp Ther Med. 2022 Nov;24(5):676. PMC9522619, F5
Pathway figure: Properties of flavonoids in the treatment of bladder cancer (Review)
